Pathway figure: The PI3K/Akt/mTOR Axis in Head and Neck Squamous Cell Carcinoma
Paper: The Role of the PI3K/Akt/mTOR Axis in Head and Neck Squamous Cell Carcinoma. Qian Jiang, et al. Biomedicines. 2024 Jul;12(7). PMC11274428, F1
Candidate Homo sapiens genes, from OCR of the figure and alias matching: HIF1A, PTEN, TSC1, TSC2, MLST8, MTOR, DEPTOR, MDM2

Caption: The PAM signaling pathway composition and function
